Reaction: PMF (MNXM01) [side 1] + Peptide (MNXM729068) [side 1] = PMF (MNXM01) [side 2] + Peptide (MNXM729068) [side 2]
Mass and charge balanced. Transport between compartments.
Compounds:
- PMF (MNXM01; mnx:PMF), H, charge 1, SMILES [H+]
- Peptide (MNXM729068; biggM:pepd)

The same reaction in each source database:
- BiGG: H+ [cytosol] + Peptide C2H4NO2RC2H2NOR [cytosol] = H+ [extracellular] + Peptide C2H4NO2RC2H2NOR [extracellular]

Names: Peptide transport in via proton symport

Source identifiers: BiGG PEPDt3
MetaNetX MNXR145941
